IMP biosynthesis via de novo pathway in Leptospira interrogans serogroup Icterohaemorrhagiae serovar Lai (strain 56601)

Class: Purine metabolism

Sub-pathway: 5-amino-1-(5-phospho-D-ribosyl)imidazole-4-carboxamide from 5-amino-1-(5-phospho-D-ribosyl)imidazole-4-carboxylate
Step 1 of 2: Phosphoribosylaminoimidazole-succinocarboxamide synthase, gene purC (LA_3513), UniProt Q8F0I0, EC 6.3.2.6
  5-amino-1-(5-phospho-D-ribosyl)imidazole-4-carboxylate + L-aspartate + ATP = (2S)-2-[5-amino-1-(5-phospho-beta-D-ribosyl)imidazole-4-carboxamido]succinate + ADP + phosphate + 2 H(+) [RHEA:22628]
  Evidence for the pathway: by sequence model

Sub-pathway: 5-formamido-1-(5-phospho-D-ribosyl)imidazole-4-carboxamide from 5-amino-1-(5-phospho-D-ribosyl)imidazole-4-carboxamide (10-formyl THF route)
Step 1 of 1: Bifunctional purine biosynthesis protein PurH, gene purH (LA_2283), UniProt Q8F3W6, EC 2.1.2.3, 3.5.4.10
  (6R)-10-formyltetrahydrofolate + 5-amino-1-(5-phospho-beta-D-ribosyl)imidazole-4-carboxamide = 5-formamido-1-(5-phospho-D-ribosyl)imidazole-4-carboxamide + (6S)-5,6,7,8-tetrahydrofolate [RHEA:22192]
  IMP + H2O = 5-formamido-1-(5-phospho-D-ribosyl)imidazole-4-carboxamide [RHEA:18445]
  Evidence for the pathway: by sequence model

Sub-pathway: IMP from 5-formamido-1-(5-phospho-D-ribosyl)imidazole-4-carboxamide
Step 1 of 1: Bifunctional purine biosynthesis protein PurH, gene purH (LA_2283), UniProt Q8F3W6, EC 2.1.2.3, 3.5.4.10
  (6R)-10-formyltetrahydrofolate + 5-amino-1-(5-phospho-beta-D-ribosyl)imidazole-4-carboxamide = 5-formamido-1-(5-phospho-D-ribosyl)imidazole-4-carboxamide + (6S)-5,6,7,8-tetrahydrofolate [RHEA:22192]
  IMP + H2O = 5-formamido-1-(5-phospho-D-ribosyl)imidazole-4-carboxamide [RHEA:18445]
  Evidence for the pathway: by sequence model

Sub-pathway: N(1)-(5-phospho-D-ribosyl)glycinamide from 5-phospho-alpha-D-ribose 1-diphosphate
Step 2 of 2: Phosphoribosylamine--glycine ligase, gene purD (LA_3764), UniProt Q8EZT7, EC 6.3.4.13
  5-phospho-beta-D-ribosylamine + glycine + ATP = N(1)-(5-phospho-beta-D-ribosyl)glycinamide + ADP + phosphate + H(+) [RHEA:17453]
  Cofactors: Mg(2+), Mn(2+)
  Evidence for the pathway: by sequence model

Sub-pathway: N(2)-formyl-N(1)-(5-phospho-D-ribosyl)glycinamide from N(1)-(5-phospho-D-ribosyl)glycinamide (formate route)
Step 1 of 1: Formate-dependent phosphoribosylglycinamide formyltransferase, gene purT (LA_4266), UniProt Q8EYF0, EC 6.3.1.21
  N(1)-(5-phospho-beta-D-ribosyl)glycinamide + formate + ATP => N(2)-formyl-N(1)-(5-phospho-beta-D-ribosyl)glycinamide + ADP + phosphate + H(+) [RHEA:24829]
  Evidence for the pathway: by sequence model

Sub-pathway: 5-amino-1-(5-phospho-D-ribosyl)imidazole from N(2)-formyl-N(1)-(5-phospho-D-ribosyl)glycinamide
Step 1 of 2: Phosphoribosylformylglycinamidine synthase subunit PurL, gene purL (LA_1323), UniProt Q8F6I3, EC 6.3.5.3
  N(2)-formyl-N(1)-(5-phospho-beta-D-ribosyl)glycinamide + L-glutamine + ATP + H2O = 2-formamido-N(1)-(5-O-phospho-beta-D-ribosyl)acetamidine + L-glutamate + ADP + phosphate + H(+) [RHEA:17129]
  Location: Cytoplasm
  Evidence for the pathway: by sequence model
Step 1 of 2: Phosphoribosylformylglycinamidine synthase subunit PurQ, gene purQ (LA_3511), UniProt Q8F0I2, EC 6.3.5.3, 3.5.1.2
  N(2)-formyl-N(1)-(5-phospho-beta-D-ribosyl)glycinamide + L-glutamine + ATP + H2O = 2-formamido-N(1)-(5-O-phospho-beta-D-ribosyl)acetamidine + L-glutamate + ADP + phosphate + H(+) [RHEA:17129]
  L-glutamine + H2O = L-glutamate + NH4(+) [RHEA:15889]
  Location: Cytoplasm
  Evidence for the pathway: by sequence model
Step 2 of 2: Phosphoribosylformylglycinamidine cyclo-ligase, gene purM (LA_2935), UniProt Q8F242, EC 6.3.3.1
  2-formamido-N(1)-(5-O-phospho-beta-D-ribosyl)acetamidine + ATP = 5-amino-1-(5-phospho-beta-D-ribosyl)imidazole + ADP + phosphate + H(+) [RHEA:23032]
  Location: Cytoplasm
  Evidence for the pathway: by sequence model
